Caption: Proposed biosynthetic pathway for aziridine ring formation in the azicemicins.
Paper: The Enzymatic Chemistry of Cyclopropane, Epoxide, and Aziridine Biosynthesis. Christopher J. Thibodeaux, et al. Chem Rev. ;112(3):1681-1709. PMC3288687, SF34
Pathway figure: Proposed biosynthetic pathway for aziridine ring formation in the azicemicins
